Gmps (RGD:1310063)
Organism: Rattus norvegicus
Type: Gene Ontology causal activity model

Activities:
1. activity of Gmps [direct assay: PMID 6180773]
   is causally upstream of or within GMP salvage [direct assay: PMID 6180773]

Gene products: Gmps